afimoxifene
Gallus gallus, Comparative Toxicogenomics Database, MeSH C016601

Afimoxifene binds to protein:
- ESR1 (PMID 11162928)

Interactions in context:
- afimoxifene inhibits the reaction [[6-fluorotestosterone co-treated with Norgestrel] binds to and results in increased activity of AR protein] (PMID 33049310)
- afimoxifene binds to and results in decreased activity of ESR1 protein (PMID 33049310)
- afimoxifene inhibits the reaction [Hexestrol binds to and results in increased activity of ESR1 protein] (PMID 33049310)
